# probable permease of ABC transporter (PA5154)

Organism: Pseudomonas aeruginosa PAO1
Location: Cytoplasmic Membrane
General function: transport
Specific function: transporter activity